Subunit: MS4A2
Organism: Homo sapiens

Complexes listed under this subunit:
CLEC4E-MS4A2 complex: MS4A2, CLEC4E [CORUM; PMID 28751441]